Curated lipid reactions of one Homo sapiens enzyme (SwissLipids):

- sn-glycerol 3-phosphate + NAD+ => glycerone phosphate + H+ + NADH [RHEA:11093]

This is GPD1 (Glycerol-3-phosphate dehydrogenase [NAD(+)], cytoplasmic, P21695), Homo sapiens.